# Sultopride Predicted Metabolism Pathway (PW176407)

Organism: Homo sapiens
Category: Metabolic

## Summary
Metabolites of Sultopride are predicted with biotransformer.

## Proteins
Cytochrome P450 3A4 (CYP3A4, P08684)

## Compounds and other labels in the diagram
Liver

## References
PMID 35536252